Caption: . The role of p38MAPK/HA pathway in the tumor microenviroment.
Paper: Cancer suppression by systemic inactivation of p38MAPK. Anna Brichkina, et al. Oncotarget. 2017 Feb 28;8(9):14275-14276. PMC5362401, F1
Pathway figure: Cancer suppression by systemic inactivation of p38MAPK
